Pathway figure: Landscape of Small Leucine-Rich Proteoglycan Impact on Cancer Pathogenesis with a Focus on Biglycan and Lumican
Paper: The Landscape of Small Leucine-Rich Proteoglycan Impact on Cancer Pathogenesis with a Focus on Biglycan and Lumican. Aikaterini Berdiaki, et al. Cancers (Basel). 2023 Jul;15(14):3549. PMC10377491, F1
Automatic matches of the figure's words to Homo sapiens gene names (unchecked): STAT3, JAK2, BGN, FAP, HMGB1, SEMA3B-AS1, FBXW7

Caption: The roles of biglycan in gastric tumor carcinogenesis. (A) Gastric cancer cell-derived biglycan enhances the transformation of mesenchymal cells into CAF-like cells, which activates TLR signaling. In turn, CAF-like cells secrete fibroblast activation protein (FAP), promoting gastric cancer migration, invasion, and EMT. FAP initiates the JAK2/STAT3 signaling pathway in gastric cancer cells, increasing their biglycan expression. (B) Biglycan stimulates gastric cancer cell invasion and metastasis by activating FAK signaling via specific phosphorylation at Tyr576/577, Tyr925, and Tyr397. (C) Biglycan decreases PARP1 levels and caspase-3 cleavage with a concomitant upregulation of mesenchymal markers. (D) The SEMA3B-AS1/HMGB1/FBXW7 signaling axis is downregulated in gastric cancer cells, which facilitates the peritoneal metastasis of gastric cancer by decreasing biglycan protein ubiquitination and concomitant degradation, leading to higher biglycan levels.
